Bacilysocin biosynthesis in Bacillus subtilis (strain 168)

Class: Antibiotic biosynthesis

Member: Phospholipase YtpA, gene ytpA (BSU30510), UniProt O34705, EC 3.1.1.-
  Function: Phospholipase involved in the biosynthesis of the antibiotic bacilysocin. It probably catalyzes the hydrolysis of the 2-sn-acyl moiety of phosphatidylglycerol to produce bacilysocin (lysophosphatidylglycerol). Is also able to catalyze the hydrolysis reaction of one acyl bond in phosphatidylcholine in vitro (actual cleavage point is unknown), resulting in lysophosphatidylcholine.
  Evidence for the pathway: experimental (PMID:11796336)
